SynGO synapse annotation of Grin2a
GO-CAM causal activity model. Organism: Mus musculus.
Rationale: - Based on the known transmembrane topology of the protein, the "integral component of ... membrane" term was chosen.. Experimental description: "Briefly, ultrathin sections obtained from two control and two mutant mice at 2 months of age were..."
Gene products: Grin2a

Annotated activities:
1. activity of Grin2a [electron microscopy, immunodetection assay: PMID 19726645]
   occurs in: postsynaptic density membrane (part of glutamatergic synapse (part of hippocampal formation)) [PMID 19726645]